A compound

## Properties
  Formula: C7H12O2
  Exact mass: 128.0837
  Mol weight: 128.169

The compound described above: 1-Oxa-2-oxo-3-methylcycloheptane
KEGG compound C10976

## Cross-references
  CAS: 2549-61-3
  PubChem: 13159
  ChEBI: 663
  NIKKAJI: J329.705E
